Reaction: 1-hexadecanoyl-2-5,8,11,14-eicosatetraenoyl-sn-glycerol-3-phosphate (MNXM1093530) + ethanolamine (MNXM218) = Phosphatidylethanolamine(16:0/20:4(5Z,8Z,11Z,14Z)) (MNXM1093852) + H2O (WATER)
Not balanced or not checked.
Compounds:
- 1-hexadecanoyl-2-5,8,11,14-eicosatetraenoyl-sn-glycerol-3-phosphate (MNXM1093530; biggM:pa160204n6)
- ethanolamine (MNXM218; chebi:57603), C2H8NO, charge 1, SMILES [NH3+]CCO
- Phosphatidylethanolamine(16:0/20:4(5Z,8Z,11Z,14Z)) (MNXM1093852; biggM:pe160204n6)
- H2O (WATER; mnx:WATER), H2O, charge 0, SMILES [H]O[H]

The same reaction in each source database:
- BiGG: Ethanolamine + H+ + 1-hexadecanoyl-2-5,8,11,14-eicosatetraenoyl-sn-glycerol-3-phosphate = H2O H2O + Phosphatidylethanolamine(16:0/20:4(5Z,8Z,11Z,14Z))

Names: Phospholipase D (16:0/20:4(5Z,8Z,11Z,14Z)) (phosphatidylethanolamine)

Source identifiers: BiGG PLDPE_PALM_ARA_c
MetaNetX MNXR162247
